Reaction: a cis,cis-delta3,21-C40:2-[acp] (MNXM11045) + H(+) (MNXM1) + a malonyl-[acp] (MNXM731939) = a cis,cis-delta5,23-3-oxo-C42:2-[acp] (MNXM11050) + CO2 (MNXM13) + a soluble [acyl-carrier protein] (MNXM740695)
Mass and charge balanced.
Compounds:
- a cis,cis-delta3,21-C40:2-[acp] (MNXM11045; metacycM:cis-cis-D3-21-C40-2-ACPs), C54H99N3O9PS*2, charge -1, SMILES [*]N[C@@H](COP(=O)([O-])OCC(C)(C)[C@@H](O)C(=O)NCCC(=O)NCCSC(=O)C/C=C\CCCCCCCCCCCCCCCCCC/C=C\CCCCCCCCCCCCCCCC)C([*])=O
- H(+) (MNXM1; mnx:PROTON), H, charge 1, SMILES [H+]
- a malonyl-[acp] (MNXM731939; metacycM:MALONYL-ACP), C17H26N3O11PS*2, charge -2, SMILES [*]N[C@@H](COP(=O)([O-])OCC(C)(C)[C@@H](O)C(=O)NCCC(=O)NCCSC(=O)CC(=O)[O-])C([*])=O
- a cis,cis-delta5,23-3-oxo-C42:2-[acp] (MNXM11050; metacycM:cis-cis-D5-23-3-oxo-C42-2-ACPs), C56H101N3O10PS*2, charge -1, SMILES [*]N[C@@H](COP(=O)([O-])OCC(C)(C)[C@@H](O)C(=O)NCCC(=O)NCCSC(=O)CC(=O)C/C=C\CCCCCCCCCCCCCCCC/C=C\CCCCCCCCCCCCCCCCCC)C([*])=O
- CO2 (MNXM13; chebi:16526), CO2, charge 0, SMILES O=C=O
- a soluble [acyl-carrier protein] (MNXM740695; metacycM:ACP), C14H25N3O8PS*2, charge -1, SMILES [*]N[C@@H](COP(=O)([O-])OCC(C)(C)[C@@H](O)C(=O)NCCC(=O)NCCS)C([*])=O

The same reaction in each source database:
- MetaCyc: a cis,cis-delta3,21-C40:2-[acp] + a malonyl-[acp] + H+ => a cis,cis-delta5,23-3-oxo-C42:2-[acp] + a soluble [acyl-carrier protein] + CO2

Names: cis,cis-delta5,23-3-oxo-C42:2-[acyl-carrier protein] synthase; meromycolic acid 3-oxoacyl-(acyl carrier protein) synthase II
EC numbers: 2.3.1.294 (meromycolic acid 3-oxoacyl-(acyl carrier protein) synthase II)
Source identifiers: MetaCyc RXN1G-79
MetaNetX MNXR123612
